Decompartmentalization
Key event 1258, AOP-Wiki

Level of organisation: Cellular
Cell type: eukaryotic cell
Component: process cellular component organization (GO:0016043), action abnormal
Downstream events: Increase, Mitochondrial dysfunction

Part of:
- AOP from chemical insult to cell death (AOP 205, as molecular initiating event)